EC 2.7.11.25: mitogen-activated protein kinase kinase kinase (BRENDA) (part 3 of 6)
Natural substrates and products in Mus musculus: phosphorylates and activates MAP kinase kinase, appears to transduce signals for JNK and ERK1/2 activation by pro-inflammatory stimuli and growth factors, key regulator of cell migration, deletion mutants are viable and fertile but display altered migration of epithelial cells resulting in defective eyelid closure, enzyme interacts directly with MEK1, MEK2 and c-Raf, involved in oxidative stress induced apoptosis in cardiac myocytes, enzyme deficiency individuals have diminished B-cell numbers, directly and indirectly involved in cell migration [Craig 2008]; phosphorylates and activates MAP kinase kinase, important for the transduction of survival signals, involved in the regulation of apoptosis, important for TGFbeta signalling, deletion mutation in adult mice results in bone marrow and liver failure due to increased apoptosis of hematopoetic cells and hepatocytes, embryonic deletion is lethal due to severe vascular defects and delayed growth [Craig 2008]; phosphorylates and activates MAP kinase kinase, induces the activation of the MEK/ERK pathway, important physiological role in cell growth and development, related to oncogenesis [Craig 2008]; phosphorylates and activates MAP kinase kinase, involved in cellular stress response and JNK and p38 pathway activation, MLK1, 2 and 3 knockout mice show no obvious abnormalities, MLK 7 is activated in response to stressors like anisomycin and UV radiation and activates pro-apoptotic pathways through p38 and JNK [Craig 2008]; phosphorylates and activates MAP kinase kinase, regulates apoptosis in response to stress stimuli, knockout mice do not exhibit developmental defects, activates p38 and JNK pathways [Craig 2008]; phosphorylates and activates MAP kinase kinase, regulates p38,ERK1/2 and JNK, knockout embryos dying in utero due to abnormalities in vessel development and heart development, key regulator of cardiovascular and nervous system formation [Craig 2008]; phosphorylates and activates MAP kinase kinase, regulation of apoptosis, induction of the MEK/ERK pathway, promotes cell survival in the heart through modulation of MEKK5 activity, important physiological role in cell growth and development, related to oncogenesis [Craig 2008]; phosphorylates and activates MAP kinase kinase, selctive for the activation of JNK and ERK5, knockout mutants are viable and fertile without apparent malformations, involved in T-cell receptor modulation and cytokine production in response to IgE [Craig 2008]
Natural substrates and products in Mus musculus: MAP2K + ATP -> MAP2K-phosphate + ADP (involved in reducing c-jun N-terminal kinase (JNK, MAPK8) activation and protecting the mice from nickel-induced acute lung injury) [Mongan 2008]; ATP + c-Jun -> ADP + phosphorylated c-Jun (MAP3K1 phosphorylates and activates a JNK-c-Jun module) [Geh 2011]
Substrates and products in Mus musculus: MEKK4 binds to Cdc42 and Rac [Gerwins 1997]; ATP + MEK5 a MAPKK; products: ADP + phosphorylated MEK5 [Huang 2003]; ATP + MEK5 activated MEK5 activates ERK5; products: ADP + phosphorylated MEK5 [Huang 2003]; ATP + MKK4 a MAPKK; products: ADP + phosphorylated MKK4 [Huang 2003]; MEKK2 induces the JNK signaling pathway, overview; products: (not stated) [Huang 2003]; ATP + MKK3 -> ADP + phosphorylated MKK3 (a MAPKK) [Takeda 2003]; ATP + MKK4 -> ADP + phosphorylated MKK4 (i.e. SEK1, a MAPKK) [Takeda 2003]; ATP + MKK6 -> ADP + phosphorylated MKK6 (a MAPKK) [Takeda 2003]; ATP + MKK7 -> ADP + phosphorylated MKK7 (a MAPKK) [Takeda 2003]; ATP + MEK1 -> ADP + phosphorylated MEK1 (substrate is a MAPKK) [Cuevas 2003]; ATP + MKK4 -> ADP + phosphorylated MKK4 (substrate is a MAPKK) [Cuevas 2003]; the enzyme docks at the DVD docking site of MAPKK, a stretch of about 20 amino acids immediately on the C-terminal side of the catalytic domain, MAPKK with mutated DVD docking sites are inhibitory for the MAPKKK [Cuevas 2003]; ATP + MKK1 -> ADP + phosphorylated MKK1 (a MAPKK, recombinant GST-tagged MKK1) [Witowsky 2003]; ATP + MKK4 -> ADP + phosphorylated MKK4 (a MAPKK, recombinant GST-tagged MKK4) [Witowsky 2003]; ATP + MKK4 -> ADP + phosphorylated MKK4 (a MAPKK, activity of wild-type and mutant MEKK1 with wild-type and mutant MKK4, determination of the MKK4 binding site of MEKK1, overview) [Tu 2003]; ATP + MKK -> ADP + phosphorylated MKK (a MAPKK) [Cheng 2005]; ATP + ERK -> ADP + phosphorylated ERK [Du 2003]; ATP + MEK -> ADP + phosphorylated MEK [Du 2003]; ATP + MKK4 -> ADP + phosphorylated MKK4 (a MAPKK) [Du 2003]; ATP + MKK6 -> ADP + phosphorylated MKK6 [Stevens 2006, Bettinger 2007]; ATP + ASK1 -> ADP + phosphorylated ASK1 (ASK2 activates ASK1 by direct phosphorylation) [Takeda 2007]; ATP + MKK3 -> ADP + phosphorylated MKK3 [Bettinger 2007]; ATP + MKK4 -> ADP + phosphorylated MKK4 [Bettinger 2007]; MEKK4 is a signaling protein of the p38 MAPK pathway [Bettinger 2007]; ATP + JNK -> ADP + phosphorylated JNK [Deng 2006]; ATP + GSK3beta -> ADP + phosphorylated GSK3beta (regulates phosphorylation at serine 9) [Shi 2006]; ATP + JNK -> ADP + phosphorylated JNK (required for Wnt-mediated JNK activation in B cells) [Shi 2006]; ATP + ERK5 -> ADP + phosphorylated ERK5 [Cuevas 2007]; MEKK3 is required for IL-1R and LPS-induced IL-6 production in fibroblasts [Cuevas 2007]; ATP + ERK -> ADP + phosphorylated ERK (TPL-2, TAK1, MEKK3) [Symons 2006]; ATP + JNK -> ADP + phosphorylated JNK (ASK1, TPL-2, TAK1, MLK3, MEKK3) [Symons 2006]
Substrates and products in Mus musculus: ATP + MKK3 -> ADP + phosphorylated MKK3 (ASK1) [Symons 2006]; ATP + MKK4 -> ADP + phosphorylated MKK4 (ASK1) [Symons 2006]; ATP + MKK6 -> ADP + phosphorylated MKK6 (ASK1, TAK1) [Symons 2006]; ATP + p38 -> ADP + phosphorylated p38 (ASK1, TAK1) [Symons 2006]; ATP + Ror2 -> ADP + phospho-Ror2 (TAK1 phosphorylates Ror2, a receptor tyrosine kinase, at multiple sites, activity of TAK1 with Ror2 phosphorylation site mutants, overview) [Winkel 2008]
Cofactors in Mus musculus: ATP [Huang 2003, Takeda 2003, Cuevas 2003, Witowsky 2003, Tu 2003, Du 2003, Winkel 2008, Geh 2011]
Metals and ions in Mus musculus: Mg2+ [Witowsky 2003, Cheng 2005, Du 2003, Winkel 2008]; Mg2+ (required) [Geh 2011]
Activators (+) in Mus musculus: polymerization and phosphorylation activates the enzyme after dissociation of thioredoxin due to TNF-alpha treatment [Takeda 2003]; reactive oxygene species (the enzyme is oxidative stress-induced) [Takeda 2003]; TNF-alpha (treatment with TNF-alpha dissociates the inhibitor thioredoxin from the enzyme's N-terminus) [Takeda 2003]; MEKK1 forms complexes with FAK involved in regulation of cell migration, overview [Cuevas 2003]; dimerization through the catalytic domain is essential for MEKK2 activation [Cheng 2005]; no change in phosphorylation of Ser526 in the presence or absence of okadaic acid [Fritz 2006]; sorbitol (induces phosphorylation of Ser526, response to osmotic stress) [Fritz 2006]; methylglyoxal (induces the PI3K/PKC/Raf-1-independent MEK/ERK signaling pathway by activation of MEKK1, accumulates in case of diabetes) [Du 2003]; no effect on enzyme activity by RAF-1 [Du 2003]; MEKK1 containing residues 1-719 interacts with wild-type RhoA. MEKK1 (149-636) also associates with wild-type RhoA in yeast. The constitutively active mutant of RhoA, RhoAL63, also binds to residues 149-636, whereas the inactive mutant RhoAN19 fails to bind any of the MEKK1 fragments. Interaction between RhoA and MEKK1 seems to be activation-dependent (GTP-binding dependent) in yeast [Chen 2006]; full-thickness skin injury markedly stimulates MEKK1 expression and activity [Deng 2006]; Wnt3a (induces GCKR kinase activity. APC, Asef, and Rac are required for Wnt signaling to activate GCKR) [Shi 2006]; CpG (ASK1, TAK1, MEKK3) [Symons 2006]; H2O2 (ASK1) [Symons 2006]; interleukin 1 (TPL-2, TAK1, MEKK1 and MEKK3) [Symons 2006]; lipopolysaccharide (ASK1, TPL-2, TAK1, MEKK1 and MEKK3) [Symons 2006]; protein CD40 (TPL-2) [Symons 2006]; protein PGN (ASK1) [Symons 2006]; protein pI:C (ASK1) [Symons 2006]; protein TAB1 (positively regulates TAK1 activity) [Symons 2006]; protein TAB2 (positively regulates TAK1 activity) [Symons 2006]; protein TNF (ASK1, TPL-2, MLK3, TAK1, MEKK1 and MEKK3) [Symons 2006]
Inhibitors (-) in Mus musculus: thioredoxin (the reduced form binds to the N-terminus) [Takeda 2003]; MAPKK with mutated DVD docking sites are inhibitory for the MAPKKK, as well as synthetic DVD sequence oligopeptides in vitro and in vivo, overview [Cuevas 2003]; ubiquitinylation of MEKK1 inhibits the enzyme in vitro and in vivo [Witowsky 2003]; no inhibition by LY294002 or bisindolylmaleimide [Du 2003]; PD98059 [Du 2003]; siRNA (transfection of siRNA for ASK1 into cells reduces expression of not only ASK1 but also ASK2) [Takeda 2007]; MEKK1 down-regulation by interfering RNA significantly delays skin wound closure and impairs activation of Jun NH2-terminal kinases, induction of plasminogen activator inhibitor 1, and restoration of cell-cell junctions of the wounded epidermis [Deng 2006]; sFRP-1 significantly impairs Wnt3a-conditioned-media-induced activation of GCKR [Shi 2006]; shRNA (silences GCKR expression) [Shi 2006]; p105 (blocks the ability of TPL-2 to interact with and phosphorylate MEk) [Symons 2006]; p38 (negatively regulates tAK1 activation) [Symons 2006]; RNAi (knockdown of TAK1 impairs p38 and JNK activation by IL-1 and TNF) [Symons 2006]; thioredoxin (ASK1) [Symons 2006]; inactive in vivo when bound to MEKK3; inactive in vivo when bound to TAK1 [Di 2008]
Function in Mus musculus: evolution (the enzyme is a member of the MLK family) [Itoh 2011]; malfunction (mice deficient in ZPK have twice as many spinal motoneurons as do their wild-type littermates. Nuclear HB9/MNX1-positive motoneuron pools are generated similarly in the spinal cord of both ZPK/DLK-deficient and wild-type embryos. Significantly less apoptotic motoneurons are found in ZPK/DLK-deficient embryos compared to wild-type embryos, resulting in retention of excess numbers of motoneurons after birth. The excess motoneurons remain viable without atrophic changes in the ZPK/DLK-deficient mice surviving into adulthood. Analysis of the diaphragm and the phrenic nerve reveals that clustering and innervation of neuromuscular junctions are indistinguishable between ZPK/DLK-deficient and wild-type mice, whereas the proximal portion of the phrenic nerve of ZPK/DLK-deficient mice contain significantly more axons than the distal portion. Some excess ZPK/DLK-deficient motoneurons survive without atrophy despite failure to establish axonal contact with their targets) [Itoh 2011]; physiological function (activation of mitogen-activated protein kinase pathways is critically involved in naturally occurring programmed cell death of motoneurons during development. Enzyme ZPK, also called DLK, (ZPK/DLK), a mitogen-activated protein kinase kinase kinase, is a critical mediator of programmed cell death of motoneurons. The enzyme has a distinctive role in neural development and in naturally occurring programmed cell death) [Itoh 2011]; malfunction (decreased MAP3K1 expression causes delayed eyelid closure in Map3k1 hemizygotes. MAP3K1 inactivation reduces AP-1 activity and PAI-1 expression both in cells and developing eyelids) [Geh 2011]; metabolism (mitogen-activated protein kinase kinase kinase 1 (MAP3K1) forms with c-Jun a regulatory axis that orchestrates morphogenesis by integrating two different networks of eyelid closure signals. TGF-alpha/EGFR-RhoA module initiates one of these networks by inducing c-Jun expression which, in a phosphorylation-independent manner, binds to the Map3k1 promoter and causes an increase in MAP3K1 expression. RhoA knockout in the ocular surface epithelium disturbs this network by decreasing MAP3K1 expression, and causes delayed eyelid closure in Map3k1 hemizygotes. The second network is initiated by the enzymatic activity of MAP3K1, which phosphorylates and activates a JNK-c-Jun module, leading to AP-1 transactivation and induction of its downstream genes, such as Pai-1) [Geh 2011]
Function in Mus musculus: physiological function (MAP3K1 is the nexus of an intracrine regulatory loop connecting the TGF-alpha/EGFR/RhoA-c-Jun and JNK-c-Jun-AP-1 pathways in developmental eyelid closure. the kinase activity of MAP3K1 is required for activation of the JNK-c-Jun pathway, induction of AP-1 activity, and PAI-1 expression during eyelid development. RhoA is an accessory to MAP3K1 signaling) [Geh 2011]
Expression in Mus musculus: down-regulated (RhoA knockout in the ocular surface epithelium decreases MAP3K1 expression) [Geh 2011]; molecular mechanisms that control MAP3K1 expression, c-Jun regulates the Map3k1 promoter, overview [Geh 2011]; up-regulated (c-Jun expression binds in a phosphorylation-independent manner to the Map3k1 promoter and causes an increase in MAP3K1 expression. Activation of the EGF receptor leads to MAP3K1 induction. Inhibition of histone deacetylase with sodium butyrate or trichostatin A increases luciferase expression in pMap3k1-luc transfected HEK293 cells) [Geh 2011]
Localisation in Mus musculus: localized to perinuclear, vesicular compartment similar to the Golgi [Gerwins 1997]; the enzyme colocalizes with focal adhesions [Cuevas 2003]; cytoplasm [Stevens 2006, Shi 2006, Craig 2008]; plasma membrane (to a lesser degree) [Shi 2006]
Source tissue in Mus musculus: brain [Takeda 2003]; neuron [Takeda 2003]; fibroblast [Cuevas 2003, Bettinger 2007, Mongan 2008]; NIH-3T3 cell [Fritz 2006]; NIH-3T3 cell (fibroblast cell line) [Du 2003]; embryo (MEKK4 mRNA is detected from stages embryonic day 8.5 through 14.5 encompassing prelooped, looping, cushion morphogenesis, and completed septation stages of heart development. MEKK4 protein is detected to the developing heart at stages embryonic day 10.5 to 14.5) [Stevens 2006]; endothelial cell [Stevens 2006]; heart (detection of MEKK4 transcripts to early myocardium, endocardium and to cardiac cushion cells that have executed epithelial to mesenchymal transformation) [Stevens 2006]; heart ventricle [Stevens 2006]; mesenchyme [Stevens 2006]; atrioventricular canal [Stevens 2006]; B-16 cell [Takeda 2007]; L-929 cell [Takeda 2007]; MEF cell [Takeda 2007]; corneal epithelium [Deng 2006]; epidermis [Deng 2006]; eye [Deng 2006]; hair follicle [Deng 2006]; skin [Deng 2006]; B-lymphocyte [Shi 2006]; WEHI-231 cell [Shi 2006]; embryo [Cuevas 2007]; fibroblast (constitutive c-Mos expression transforms fibroblasts) [Cuevas 2007]; keratinocyte [Cuevas 2007]; B-cell (TPL-2, TAK1) [Symons 2006]; dendritic cell (ASK1) [Symons 2006]; macrophage (TPL-2 and MEKK1) [Symons 2006]; MEF cell (ASK1, TPL-2, MLK3, TAK1, MEKK1 and MEKK3) [Symons 2006]; splenocyte (ASK1) [Symons 2006]; uterus (TAK1) [Symons 2006]; gastrointestinal tract [Craig 2008]; heart (cardiac myocytes) [Craig 2008]; heart (highly expressed in myocardium of embryonic heart) [Craig 2008]; heart (MLK3 and MLK7) [Craig 2008]; T-cell lymphoma cell (overxpressed) [Craig 2008]; urogenital system [Craig 2008]; cerebellum [Mongan 2008]; heart [Mongan 2008]; lung (highly expressed) [Mongan 2008]; not detected in kidney and liver [Mongan 2008]; olfactory bulb (highly expressed) [Mongan 2008]; skin (highly expressed) [Mongan 2008]; spleen (highly expressed) [Mongan 2008]; testis [Mongan 2008]; thymus (highly expressed) [Mongan 2008]; nerve (the enzyme is most abundantly expressed in developing nervous tissues) [Itoh 2011]; epithelium [Geh 2011]; eyelid (MAP3K1 is highly expressed in the developing eyelid tip epithelial cells before eyelid closure) [Geh 2011]; fetus [Geh 2011]
Post-translational modification in Mus musculus: phosphoprotein (phosphorylation activates the enzyme) [Takeda 2003]; phosphoprotein (MEKK2 and MEKK3 are activated by phosphorylation, determination of phosphorylation sites, S519 is a key regulator phosphorylation site in MEKK2, other sites are Thr521 and Thr523) [Zhang 2006]; the active MEKK1 stimulates its own ubiquitinylation in vivo which has a negatively regulating function [Witowsky 2003]; proteolytic modification (cleavage by caspase-3 at a specific C-terminal cleavage site generates a 91 kDa, catalytically active enzyme fragment) [Witowsky 2003]
Variants in Mus musculus: F1443A site-directed mutagenesis of MEKK1, the mutation abolishes the in vitro interaction with MKK4, but retains the in vivo activity [Huang 2003]; F571A site-directed mutagenesis of MEKK2, inactive mutant [Huang 2003]; I1445A site-directed mutagenesis of MEKK1, the mutation has a deleterious effect on MEKK1 function [Huang 2003]; I1454A site-directed mutagenesis of MEKK1, the mutation abolishes the in vitro interaction with MKK4, but retains the in vivo activity [Huang 2003]; I573A site-directed mutagenesis of MEKK2, inactive mutant [Huang 2003]; L1458A site-directed mutagenesis of MEKK1, the mutation has a deleterious effect on MEKK1 function [Huang 2003]; L582A/P583A site-directed mutagenesis of MEKK2, inactive mutant [Huang 2003]; mutations in the MEKK subdomain X differentially affect MEKK2 and MEKK1 activity, overview [Huang 2003]; P1452A site-directed mutagenesis of MEKK1, the mutation has a deleterious effect on MEKK1 function [Huang 2003]; P1455A site-directed mutagenesis of MEKK1, the mutation has a deleterious effect on MEKK1 function [Huang 2003]; P580A site-directed mutagenesis of MEKK2, the mutant shows 82% of wild-type activity [Huang 2003]; P584A site-directed mutagenesis of MEKK2, the mutant shows activity similar to the wild-type enzyme [Huang 2003]; S1459A site-directed mutagenesis of MEKK1, the mutation abolishes the in vitro interaction with MKK4, but retains the in vivo activity [Huang 2003]; T575A/Q576A/P577A site-directed mutagenesis of MEKK2, inactive mutant [Huang 2003]; V586A site-directed mutagenesis of MEKK2, the mutant shows activity similar to the wild-type enzyme [Huang 2003]; S519A (site-directed mutagenesis, MEKK2 phosphorylation site mutant, inactive mutant) [Zhang 2006]; S526A (site-directed mutagenesis, MEKK3 phosphorylation site mutant, inactive mutant) [Zhang 2006]; T521A (site-directed mutagenesis, MEKK2 phosphorylation site mutant, the mutant shows slightly reduced activity compared to the wild-type enzyme) [Zhang 2006]; T523A (site-directed mutagenesis, MEKK2 phosphorylation site mutant, the mutant shows slightly reduced activity compared to the wild-type enzyme) [Zhang 2006]; C441A (site-directed mutagenesis, the mutant enzyme is not ubiquitinylated and thus shows a higher ERK activating activity) [Witowsky 2003]; F1443A (site-directed mutagenesis, subdomain X mutation, the mutant shows reduced activity compared to the wild-type enzyme) [Tu 2003]; I1394/L1402A (site-directed mutagenesis, the mutant shows reduced activity compared to the wild-type enzyme) [Tu 2003]
Variants in Mus musculus: L1402A/F1443A (site-directed mutagenesis, the mutant shows reduced activity compared to the wild-type enzyme) [Tu 2003]; Q1405R/Q1406R (site-directed mutagenesis C-terminal to the subdomain VIII, creation of an optimal recognition site for protease furin, the mutant binds MKK4 more tightly than the wild-type enzyme, MKK4 binding protects the mutant enzyme from proteolytic cleavage) [Tu 2003]; kinase inactive form of MEKK4, attenuates mesenchyme production [Stevens 2006]; endogenous ASK2 constitutively degraded in ASK1-deficient cells, kinase-negative mutant of ASK1 effectively activates MAP2K and is more competent to respond to oxidative stress than ASK2 alone. Knockdown of ASK2 reveals that ASK2 is required for oxidative stress-induced JNK activation [Takeda 2007]; K1361R (shows remarkable increase in the number of neural tube defects) [Bettinger 2007]; MEKK4-/- mice, protein is not essential for embryonic survival, but more than 80% of mice exhibit neural tube defects and die shortly after birth. Reduced level of IFN-gamma production in response to cytokine treatment. MEKK4-3R mutant, completely abolishes CIN85 interaction and is defective in activating the p38 pathway. Intermediate MKK6 causes reduction in p38 activation in response to both oxidative stress and epidermal growth factor stimulation, less prone to ubiquitination [Bettinger 2007]; C433A (completely abolishes its interaction with RhoA) [Chen 2006]; G452C/R454C/N455D (completely abolishes its interaction with RhoA) [Chen 2006]; Mekk1deltaKD/deltaKD mice, MEKK1 ablation significantly delays skin wound closure and impairs activation of Jun NH2-terminal kinases, induction of plasminogen activator inhibitor 1, and restoration of cell-cell junctions of the wounded epidermis. Reconstituting MEKK1 expression with MEKK1 wild-type expression significantly accelerates wound closure [Deng 2006]; Gckr-/- cells, have a significant defect in Wnt-mediated JNK activation and in induction of beta-catenin compared to wild-type [Shi 2006]; MEKK1-4 knockout mice, MEKK3 knockout is embryo-lethal, displaying inadequate fetal-maternal vascularization. MEKK4 knockout is largely perinatal lethal, and associated with defective neural tube closure, shows loss of JNK and p38 activation. MEKK1-2 knockouts are associated with impaired tissue remodeling associated with wound healing and homeostasis, expression of JunB and Fra-2 is markedly increased in MEKK1-deficient mouse fibroblasts. MLK3-deficient mice are viable and fertile with only a mild defect in the epidermal tissue of the dorsal midline. Mouse embryos deficient in either B-Raf or C-Raf die before day E12.5. A-Raf deficient mice die perinatally at 1-3 weeks of age. Tpl2-deficient mice are viable and appear indistinguishable from littermates, produce reduced levels of TNFalpha in response to LPS injection, are resistant to LPS/D-galactosamine-induced pathology. TAK1-deficient mouse embryo fibroblasts show decreased IL-1beta-induced IL-6 expression, TAK1-deficient keratinocytes develop a severe postnatal inflammation, loss of MEKK1 does not alter the course of tumorigenesis or inhibit primary tumor growth, intimal hyperplasia is significantly reduced [Cuevas 2007]
Variants in Mus musculus: ASK1-/- cells, are resistant to TNF-induced apoptosis, produce low levels of TNF after LPS injection and are resistant to LPS-induced septic shock. In macrophages from TPL-2 deficient mice, activation of ERK is blocked following TLR4, TLR2 or TNFR1 stimulation, whereas activation of p38 and JNK via these receptors is unaffected, LPS upregulation of TNF is reduced, are resistant to endotoxin shock induced by LPS and D-galactosamine. TAK1-/- mice die early in uterus. Mlk3-/- mice are viable. In Mekk1-/- mice, normal or blocked JNK activation induced by TNF and IL-1, discrepancy in two different studies. MEKK3-deficient mice, embryonic lethal, activation of JNK and p38 is blocked, but not of ERK by IL-1 and TLR4 [Symons 2006]; S526A/K391M (critical phosphorylation site and catalytic site) [Di 2008]; ZPK/DLK-deficient mice are derived from the gene-trap embryonic stem cell clone RRN366 [Itoh 2011]; generation of RhoA deletions in Map3k1 wild-type, heterozygous, and knockout genetic backgrounds [Geh 2011]
Subunits in Mus musculus: More the subdomain X is required for phosphorylation and activation of MAPKKs in vivo [Huang 2003]; MEKK1 forms complexes with FAK involved in regulation of cell migration, overview [Cuevas 2003]; the C-terminus contains the kinase domain, two ubiquitin interaction motifs, a region of interaction with small GTPases, and a caspase 3-like cleavage site [Witowsky 2003]; subdomain VIII is a specificity-determining region in MEKK1 [Tu 2003]; dimer (dimerization through the catalytic domain is essential for MEKK2 activation, the dimerization motif is in the catalytic domain, the N-terminal domain is not required for dimerization, overview) [Cheng 2005]; TAK1 domain structure, overview [Winkel 2008]
Molecular weight in Mus musculus: 180000 Da [Gerwins 1997]
pH optimum in Mus musculus: 7.5 (assay at) [Witowsky 2003]; 7.6 (assay at) [Cheng 2005]; 7.4 (assay at) [Du 2003]
Temperature optimum in Mus musculus: 30 assay at [Huang 2003]; 30 °C (assay at) [Witowsky 2003, Du 2003]
Cloning in Mus musculus: MEKK2, DNA and amino acid sequence determination, expression of wild-type and mutant MEKK2 by reticulocyte lysate TnT T7 mixture, expression of wild-type and mutant MEKK2 and MEKK1 in COS-1 cells and in HeLa cells, coexpression with ERK5 in COS-1 cells [Huang 2003]; transient co-expression of MEKK1 and FAK in HEK293 cells [Cuevas 2003]; expression of HA-tagged active MEKK2 and inactive S519A MEKK2 mutant catalytic sites, expression of wild-type and mutant full length MEKK2s and of wild-type and mutant MEKK3s [Zhang 2006]; wild-type and mutant enzyme [Witowsky 2003]; expression of His6-tagged MEKK1 subdomain VIII, comprising residues 1174-1493, His6-tagged wild-type, full-length enzyme, and His6-tagged mutant enzymes F1443A, I1394/L1402A, Q1405R/Q1406R, and L1402A/F1443A in HeLa and COS-1 cells [Tu 2003]; expression of GST-tagged full length MEKK2 and MEKK2 C-terminal and N-terminal fragments, i.e. of residues 1-619, 342-619, and 342-424, in COS-1 cells [Cheng 2005]; into pBluescript, SF-9 insect cells infected with baculovirus expressing either MEKK4 or the kinase inactive form of MEKK4 [Stevens 2006]; full-length ASK2 cDNA inserted in pJG4-5, kinase-negative mutant of ASK1 inserted in pEG202. ASK1 and ASK2 constructs co-transformed along with the reporter plasmid pSH18-34 in EGY48 yeast strains, mutants transfected into HEK293 cells and MEF cells [Takeda 2007]; MEKK1 fragments (1-132, 149-347, 149-636, 630-772, 766-1173, 766-1493, 1-719, and 565-1174) incorporated into pAS1CYH2 vector, expressed in Saccharomyces cerevisiae Y190 cells [Chen 2006]; expression of a MEKK1 promoter-driven beta-Gal fusion protein in Mekk1deltaKD/deltaKD mice [Deng 2006]; into PCR3.1 vector and expressed in HEK-293 cells [Shi 2006]; TAK1 expressed in HeLa cells [Symons 2006]; TAK1 expression in HEK-293 cells, Ror2-Tak1 interaction analysis by expression in the yeast two-hybrid system [Winkel 2008]; expressed as native and mutant FLAG-tag/HA-tag fusion protein in HEK293T cells, coexpression expreiments with TAK1 [Di 2008]; expressed together with or without MEKK3 in HEK293T cells [Di 2008]; HEK293 cells are transfected with pMap3k1-luc together with the expression vectors for active RhoA, dominant-negative RhoA, and ROCKII and treated with TGF-alpha, inhibition of histone deacetylase with sodium butyrate or trichostatin A increases luciferase expression in pMap3k1-luc transfected HEK293 cells. Molecular mechanism of Map3k1 promoter regulation, overview [Geh 2011]
Purification in Mus musculus: recombinant protein by tandem affinity purification [Di 2008]
Application in Mus musculus: medicine (MEKK4 is a critical signaling molecule during cardiovascular development, plays an important role in cardiac cushion morphogenesis, kinase activity of MEKK4 is essential, but not sufficient, to support developmental epithelial to mesenchymal transformation) [Stevens 2006]; ASK2, a highly related serine/threonine kinase to ASK1, functions as a MAP3K only in a heteromeric complex with ASK1 [Takeda 2007]; two isoforms of MEKK4, play a role in downregulating apoptosis during neurulation via the p38 MAPK pathway [Bettinger 2007]; medicine (role in epithelial wound healing, transmits wound signals, leading to the transcriptional activation of genes involved in ECM homeostasis, epithelial cell migration, and wound reepithelialization) [Deng 2006]; medicine (GCKR facilitates both canonical and noncanonical Wnt signaling in B lymphocytes) [Shi 2006]; medicine (ZPK/DLK can become a strategic therapeutic target in motor neuron diseases in which aberrant activation of the apoptogenic cascade is involved) [Itoh 2011]
Names used in Mus musculus: (JNK)/stress-activated protein kinase-associated protein 1 [Ito 1999]; JSAP1 [Ito 1999]; Jun N-terminal protein kinase [Ito 1999]; mitogen-activated protein kinase kinase kinase 1 [Ito 1999, Lange-Carter 1993, Deng 2006, Geh 2011]; mitogen-activated protein kinase kinase kinase 4 [Gerwins 1997, Schweifer 1997]; MEKK1 [Huang 2003, Cuevas 2003, Witowsky 2003, Tu 2003, Du 2003, Chen 2006, Deng 2006, Cuevas 2007, Symons 2006, Craig 2008]; MEKK2 [Huang 2003, Cuevas 2003, Zhang 2006, Cheng 2005, Cuevas 2007, Symons 2006, Craig 2008]; MEKK3 [Huang 2003, Zhang 2006, Cheng 2005, Fritz 2006, Cuevas 2007, Symons 2006, Craig 2008]; MEKK4 [Huang 2003, Stevens 2006, Cuevas 2007, Symons 2006, Craig 2008]; apoptosis signal-regulating kinase 1 [Takeda 2003, Takeda 2007, Symons 2006]; ASK1 [Takeda 2003, Takeda 2007, Symons 2006, Craig 2008]; MAPKKK [Takeda 2003, Cuevas 2003, Bettinger 2007, Craig 2008]; MAP3K [Zhang 2006, Fritz 2006, Takeda 2007, Chen 2006, Winkel 2008, Craig 2008, Mongan 2008]; MEKK2 and MEKK3 belong to the MEKK/Ste11 subfamily of the MAP3K family of enzymes [Zhang 2006]; MAPK/ERKkinase kinase 3 [Fritz 2006]; mitogen-activated protein kinase kinase kinase [Fritz 2006, Takeda 2007, Cuevas 2007]; MEK kinase 1 [Du 2003, Symons 2006]; MAP kinase kinase kinase [Stevens 2006, Bettinger 2007, Chen 2006, Symons 2006]; apoptosis signal-regulating kinase 2 [Takeda 2007]; ASK2 [Takeda 2007]; MAPKKK6 [Takeda 2007]; D-MEKK1 [Bettinger 2007]; MAP/ERK kinase kinase 1 [Chen 2006]; GCKR [Shi 2006]; germinal center kinase-related enzyme [Shi 2006]; mitogen-activated protein kinase kinase kinase kinase [Shi 2006]; A-Raf [Cuevas 2007, Symons 2006, Craig 2008]; B-Raf [Cuevas 2007, Symons 2006, Craig 2008]; c-mos [Cuevas 2007]; C-Raf [Cuevas 2007, Craig 2008]; MKKK [Cuevas 2007]; MKL3 [Cuevas 2007]; TAK1 [Cuevas 2007, Symons 2006, Winkel 2008]; TPL-2 [Cuevas 2007, Symons 2006]; DLK [Symons 2006, Craig 2008, Itoh 2011]; LZK [Symons 2006]; MAP 3-kinase [Symons 2006]; MAP3K6 [Symons 2006]; MEK kinase 3 [Symons 2006]; MLK1 [Symons 2006]; MLK2 [Symons 2006]; MLK3 [Symons 2006]; MLK4 [Symons 2006]; Mos [Symons 2006]; Raf-1 [Symons 2006, Craig 2008]; TAO1-2 [Symons 2006]; transforming growth factor beta-activated kinase 1 [Symons 2006]; tumour progression locus 2 [Symons 2006]; ZAK [Symons 2006]; TGF-beta-activated kinase-1 [Winkel 2008]; MEKK3 (belongs to the family of serine/threonine kinases) [Di 2008]; mitogen-activated protein/ERK kinase kinase 3 [Di 2008]
Names used in Mus musculus: TAK1 (belongs to the family of serine/threonine kinases) [Di 2008]; TGFalpha activated kinase [Di 2008]; apoptosis signal-regulating kinase [Craig 2008]; Dual leucine zipper bearing kinase [Craig 2008]; MEKK5 [Craig 2008]; MEKK8 [Craig 2008]; Mixed Lineage Kinase (five characterized forms) [Craig 2008]; MLK (five characterized forms termed MLK1, 2, 3, 4 or 7) [Craig 2008]; TAK1 (three isoforms termed A,B and C) [Craig 2008]; TAO kinase (three different forms) [Craig 2008]; TGFbeta activated kinase 1 [Craig 2008]; Thousand And One kinase [Craig 2008]; Tlp2 [Craig 2008]; tumor progression locus-2 [Craig 2008]; MAP3K1 [Mongan 2008, Geh 2011]; MAP3K12 [Itoh 2011]; MUK [Itoh 2011]; ZPK [Itoh 2011]; ZPK/DLK [Itoh 2011]
pH Optimum in Mus musculus: 7.9 assay at [Huang 2003]

References:
[Ito 1999] Ito, M.; Yoshioka, K.; Akechi, M.; Yamashita, S.; Takamatsu, N.; Sugiyama, K.; Hibi, M.; Nakabeppu, Y.; Shiba, T.; Yamamoto, K.I. JSAP1, a novel jun N-terminal protein kinase (JNK)-binding protein that functions as a Scaffold factor in the JNK signaling pathway (1999), Mol. Cell. Biol., 19, 7539-7548.
[Gerwins 1997] Gerwins, P.; Blank, J.L.; Johnson, G.L. Cloning of a novel mitogen-activated protein kinase kinase kinase, MEKK4, that selectively regulates the c-Jun amino terminal kinase pathway (1997), J. Biol. Chem., 272, 8288-8295.
[Schweifer 1997] Schweifer, N.; Valk, P.J.; Delwel, R.; Cox, R.; Francis, F.; Meier-Ewert, S.; Lehrach, H.; Barlow, D.P. Characterization of the C3 YAC contig from proximal mouse chromosome 17 and analysis of allelic expression of genes flanking the imprinted Igf2r gene (1997), Genomics, 43, 285-297.
[Lange-Carter 1993] Lange-Carter, C.A.; Pleiman, C.M.; Gardner, A.M.; Blumer, K.J.; Johnson, G.L. A divergence in the MAP kinase regulatory network defined by MEK kinase and Raf (1993), Science, 260, 315-319.
[Huang 2003] Huang, J.; Tu, Z.; Lee, F.S. Mutations in protein kinase subdomain X differentially affect MEKK2 and MEKK1 activity (2003), Biochem. Biophys. Res. Commun., 303, 532-540.
[Takeda 2003] Takeda, K.; Matsuzawa, A.; Nishitoh, H.; Ichijo, H. Roles of MAPKKK ASK1 in stress-induced cell death (2003), Cell Struct. Funct., 28, 23-29.
[Cuevas 2003] Cuevas, B.D.; Abell, A.N.; Witowsky, J.A.; Yujiri, T.; Johnson, N.L.; Kesavan, K.; Ware, M.; Jones, P.L.; Weed, S.A.; DeBiasi, R.L.; Oka, Y.; Tyler, K.L.; Johnson, G.L. MEKK1 regulates calpain-dependent proteolysis of focal adhesion proteins for rear-end detachment of migrating fibroblasts (2003), EMBO J., 22, 3346-3355.
[Zhang 2006] Zhang, D.; Facchinetti, V.; Wang, X.; Huang, Q.; Qin, J.; Su, B. Identification of MEKK2/3 serine phosphorylation site targeted by the Toll-like receptor and stress pathways (2006), EMBO J., 25, 97-107.
[Witowsky 2003] Witowsky, J.A.; Johnson, G.L. Ubiquitylation of MEKK1 inhibits its phosphorylation of MKK1 and MKK4 and activation of the ERK1/2 and JNK pathways (2003), J. Biol. Chem., 278, 1403-1406.
[Tu 2003] Tu, Z.; Lee, F.S. Subdomain VIII is a specificity-determining region in MEKK1 (2003), J. Biol. Chem., 278, 48498-48505.
[Cheng 2005] Cheng, J.; Yu, L.; Zhang, D.; Huang, Q.; Spencer, D.; Su, B. Dimerization through the catalytic domain is essential for MEKK2 activation (2005), J. Biol. Chem., 280, 13477-13482.
[Fritz 2006] Fritz, A.; Brayer, K.J.; McCormick, N.; Adams, D.G.; Wadzinski, B.E.; Vaillancourt, R.R. Phosphorylation of serine 526 is required for MEKK3 activity and association with 14-3-3 blocks dephosphorylation (2006), J. Biol. Chem., 281, 6236-6245.
[Du 2003] Du, J.; Cai, S.; Suzuki, H.; Akhand, A.A.; Ma, X.; Takagi, Y.; Miyata, T.; Nakashima, I.; Nagase, F. Involvement of MEKK1/ERK/p21Waf1/Cip1 signal transduction pathway in inhibition of IGF-I-mediated cell growth response by methylglyoxal (2003), J. Cell. Biochem., 88, 1235-1246.
[Stevens 2006] Stevens, M.V.; Parker, P.; Vaillancourt, R.R.; Camenisch, T.D. MEKK4 regulates developmental EMT in the embryonic heart (2006), Dev. Dyn., 235, 2761-2770.
[Takeda 2007] Takeda, K.; Shimozono, R.; Noguchi, T.; Umeda, T.; Morimoto, Y.; Naguro, I.; Tobiume, K.; Saitoh, M.; Matsuzawa, A.; Ichijo, H. Apoptosis signal-regulating kinase (ASK) 2 functions as a mitogen-activated protein kinase kinase kinase in a heteromeric complex with ASK1 (2007), J. Biol. Chem., 282, 7522-7531.
[Bettinger 2007] Bettinger, B.T.; Amberg, D.C. The MEK kinases MEKK4/Ssk2p facilitate complexity in the stress signaling responses of diverse systems (2007), J. Cell. Biochem., 101, 34-43.
[Chen 2006] Chen, Z.; Cobb, M.H. Activation of MEKK1 by Rho GTPases (2006), Methods Enzymol., 406, 468-478.
[Deng 2006] Deng, M.; Chen, W.L.; Takatori, A.; Peng, Z.; Zhang, L.; Mongan, M.; Parthasarathy, R.; Sartor, M.; Miller, M.; Yang, J.; Su, B.; Kao, W.W.; Xia, Y. A role for the mitogen-activated protein kinase kinase kinase 1 in epithelial wound healing (2006), Mol. Biol. Cell, 17, 3446-3455.
[Shi 2006] Shi, C.S.; Huang, N.N.; Harrison, K.; Han, S.B.; Kehrl, J.H. The mitogen-activated protein kinase kinase kinase kinase GCKR positively regulates canonical and noncanonical Wnt signaling in B lymphocytes (2006), Mol. Cell. Biol., 26, 6511-6521.
[Cuevas 2007] Cuevas, B.D.; Abell, A.N.; Johnson, G.L. Role of mitogen-activated protein kinase kinase kinases in signal integration (2007), Oncogene, 26, 3159-3171.
[Symons 2006] Symons, A.; Beinke, S.; Ley, S.C. MAP kinase kinase kinases and innate immunity (2006), Trends Immunol., 27, 40-48.
[Winkel 2008] Winkel, A.; Stricker, S.; Tylzanowski, P.; Seiffart, V.; Mundlos, S.; Gross, G.; Hoffmann, A. Wnt-ligand-dependent interaction of TAK1 (TGF-beta-activated kinase-1) with the receptor tyrosine kinase Ror2 modulates canonical Wnt-signalling (2008), Cell. Signal., 20, 2134-2144.
[Di 2008] Di, Y.; Li, S.; Wang, L.; Zhang, Y.; Dorf, M.E. Homeostatic interactions between MEKK3 and TAK1 involved in NF-kappaB signaling (2008), Cell. Signal., 20, 705-713.
[Craig 2008] Craig, E.A.; Stevens, M.V.; Vaillancourt, R.R.; Camenisch, T.D. MAP3Ks as central regulators of cell fate during development (2008), Dev. Dyn., 237, 3102-3114.
[Mongan 2008] Mongan, M.; Tan, Z.; Chen, L.; Peng, Z.; Dietsch, M.; Su, B.; Leikauf, G.; Xia, Y. Mitogen-activated protein kinase kinase kinase 1 protects against nickel-induced acute lung injury (2008), Toxicol. Sci., 104, 405-411.
[Itoh 2011] Itoh, A.; Horiuchi, M.; Wakayama, K.; Xu, J.; Bannerman, P.; Pleasure, D.; Itoh, T. ZPK/DLK, a mitogen-activated protein kinase kinase kinase, is a critical mediator of programmed cell death of motoneurons (2011), J. Neurosci., 31, 7223-7228.
[Geh 2011] Geh, E.; Meng, Q.; Mongan, M.; Wang, J.; Takatori, A.; Zheng, Y.; Puga, A.; Lang, R.A.; Xia, Y. Mitogen-activated protein kinase kinase kinase 1 (MAP3K1) integrates developmental signals for eyelid closure (2011), Proc. Natl. Acad. Sci. USA, 108, 17349-17354.